MNXR182023: quinone reductase

Reaction: phylloquinone + H(+) + NADPH = phylloquinol + NADP(+)
Mass and charge balanced.
Compounds:
- phylloquinone (MNXM1364296; chebi:18067), C31H46O2, charge 0, SMILES CC1=C(C/C=C(\C)CCC[C@H](C)CCC[C@H](C)CCCC(C)C)C(=O)C2=C(C=CC=C2)C1=O
- H(+) (MNXM1; mnx:PROTON), H, charge 1, SMILES [H+]
- NADPH (MNXM738702; chebi:57783), C21H26N7O17P3, charge -4, SMILES NC(=O)C1=CN([C@@H]2O[C@H](COP(=O)([O-])OP(=O)([O-])OC[C@H]3O[C@@H](N4C=NC5=C4N=CN=C5N)[C@H](OP(=O)([O-])[O-])[C@@H]3O)[C@@H](O)[C@H]2O)C=CC1
- phylloquinol (MNXM1364297; chebi:28433), C31H48O2, charge 0, SMILES CC1=C(C/C=C(\C)CCC[C@H](C)CCC[C@H](C)CCCC(C)C)C(O)=C2C=CC=CC2=C1O
- NADP(+) (MNXM5; chebi:58349), C21H25N7O17P3, charge -3, SMILES NC(=O)C1=CC=C[N+]([C@@H]2O[C@H](COP(=O)([O-])OP(=O)([O-])OC[C@H]3O[C@@H](N4C=NC5=C4N=CN=C5N)[C@H](OP(=O)([O-])[O-])[C@@H]3O)[C@@H](O)[C@H]2O)=C1
EC numbers: 1.6.5.2 (NAD(P)H dehydrogenase (quinone))

The same reaction in each source database:
- ModelSEED rxn36783 (quinone reductase; DT-diaphorase; NAD(P)H dehydrogenase; NAD(P)H dehydrogenase (quinone); NAD(P)H menadione reductase; NAD(P)H-quinone dehydrogenase; NAD(P)H-quinone oxidoreductase; NAD(P)H2 dehydrogenase (quinone); NAD(P)H: (quinone-acceptor)oxidoreductase; NAD(P)H: menadione oxidoreductase; NAD(P)H:(quinone-acceptor) oxidoreductase; NAD(P)H:quinone oxidoreductase; NADH-menadione reductase; NQO1; NQOR-RXN.c.metaexp.2-METHYL-3-PHYTYL-14-NAPHTHOQUINONE_CPD-12831_NADP_NADPH; QR1; dehydrogenase, reduced nicotinamide adenine dinucleotide (phosphate, quinone); diaphorase; flavoprotein NAD(P)H-quinone reductase; menadione oxidoreductase; menadione reductase; naphthoquinone reductase; p-benzoquinone reductase; phylloquinone reductase; reduced NAD(P)H dehydrogenase; reduced nicotinamide-adenine dinucleotide (phosphate) dehydrogenase; viologen accepting pyridine nucleotide oxidoreductase; vitamin K reductase; vitamin-K reductase): NADPH + H+ + Vitamin K1 = NADP + Phytonadiol
- ModelSEED rxn36856 (quinone reductase; DT-diaphorase; NAD(P)H dehydrogenase; NAD(P)H dehydrogenase (quinone); NAD(P)H menadione reductase; NAD(P)H-quinone dehydrogenase; NAD(P)H-quinone oxidoreductase; NAD(P)H2 dehydrogenase (quinone); NAD(P)H: (quinone-acceptor)oxidoreductase; NAD(P)H: menadione oxidoreductase; NAD(P)H:(quinone-acceptor) oxidoreductase; NAD(P)H:quinone oxidoreductase; NADH-menadione reductase; NQO1; NQOR-RXN.d.metaexp.2-METHYL-3-PHYTYL-14-NAPHTHOQUINONE_CPD-12831_NADP_NADPH; QR1; dehydrogenase, reduced nicotinamide adenine dinucleotide (phosphate, quinone); diaphorase; flavoprotein NAD(P)H-quinone reductase; menadione oxidoreductase; menadione reductase; naphthoquinone reductase; p-benzoquinone reductase; phylloquinone reductase; reduced NAD(P)H dehydrogenase; reduced nicotinamide-adenine dinucleotide (phosphate) dehydrogenase; viologen accepting pyridine nucleotide oxidoreductase; vitamin K reductase; vitamin-K reductase): NADPH + H+ + Vitamin K1 = NADP + Phytonadiol
